Compound: Ipratropium
KEGG compound C07052

Properties:
- Formula: C20H30NO3
- Exact mass: 332.2226
- Mol weight: 332.46

Cross-references:
- CAS: 60205-81-4
- PubChem: 9264
- ChEBI: 5956
- J-GLOBAL: J245.594C
